Reaction: 3-Hexaprenyl-4-hydroxy-5-methoxybenzoate <-> CO2 + 2-Hexaprenyl-6-methoxyphenol (SABIO-RK)
Pathways: Ubiquinone and other terpenoid-quinone biosynthesis
KEGG Reaction: R06866